Pathway figure: Right Ventricle Remodeling Metabolic Signature in Experimental Pulmonary Hypertension Models of Chronic Hypoxia and Monocrotaline Exposure
Paper: Right Ventricle Remodeling Metabolic Signature in Experimental Pulmonary Hypertension Models of Chronic Hypoxia and Monocrotaline Exposure. Thaïs Hautbergue, et al. Cells. 2021 Jun;10(6):1559. PMC8235667, F4

Caption: Metabolomic pathways mainly altered on CH-PH and MCT-PH rats. IDO: Indoleamine 2,3-Dioxygenase. TPH: Tryptophan hydroxylase. NOS: Nitric oxide synthase. Main impacted pathways in: (A) hypoxia rat model (A1: Arginine metabolic pathway, A2: Pyrimidine metabolic pathway, A3: Tryptophan metabolic pathway and A4: Purine metabolic pathway) and (B) MCT rat model (B1: Arginine metabolic pathway, B2: Pyrimidine metabolic pathway, B3: Tryptophan metabolic pathway and B4: Purine metabolic pathway). Green color: metabolites altered in both heart and plasma samples. Red color: metabolites altered only in heart samples. Blue color: metabolites altered only in plasma samples.
